Putative signaling components in fungal mating interactions
Basidiomycete Mating Type Genes and Pheromone Signaling. Marjatta Raudaskoski, et al. Eukaryot Cell. 2010 Jun;9(6):847-859. PMC2901643, Fig. 2

Putative signaling components in fungal mating interactions. (A) The well-known components of the signaling pathway associated with mating in the ascomycete S. cerevisiae () and in the ustilaginomycete U. maydis (), as well as the known and putative signaling in the agaricomycete S. commune, are shown. The arrows illustrate the direction of signaling from pheromone/receptor interaction via G protein and MAPK cascade to the transcription factor (TF). Note that in S. cerevisiae the Ste4/18 (βγ) complex interacts with Ste20 (a PAK-like kinase), which then signals further to the MAPK cascade containing the scaffolding protein Ste5. No Ste5 has been found in the S. commune genome, while an ortholog to Ste20 is detected. A homolog to Ste50, involved in mating response, invasive/filamentous growth, and osmotolerance, and acting as an adaptor that links the G protein-associated Cdc42-Ste20 complex to Ste11 in S. cerevisiae, has been identified in U. maydis (Ubc2 [46]) and in S. commune. (B) A hypothetical model of signaling components in the agaricomycete S. commune after G protein activation by pheromone/receptor interaction. The released G protein subunits activate a homologous MAPK cascade. Perceived functions include induction of enzymes necessary for hyphal fusions and septal dissolution, which might also respond to the cAMP-dependent Pka pathway. In addition to the MAPK cascade, Gβγ has been shown to activate Cdc42, thus controlling cytoskeletal rearrangement necessary for nuclear exchange and migration.

Possible Homo sapiens genes, matched automatically to the figure's text: PRF1, TF, CDC42
